RSL3 compound
Danio rerio, Comparative Toxicogenomics Database, MeSH C587550

RSL3 compound results in increased expression of mRNA:
- hamp, il1b, il6, nfe2l2a, rela (PMID 38081571)

RSL3 compound results in decreased expression of mRNA:
- gpx4a, gpx4b, keap1a (PMID 38081571)

RSL3 compound results in decreased expression of protein:
- hamp (PMID 38081571)

RSL3 compound results in increased expression of protein:
- slc40a1 (PMID 38081571)

Interactions in context:
- Cholecalciferol affects the reaction [[CYP2R1 protein affects the susceptibility to RSL3 compound] which affects the expression of GPX4A mRNA] (PMID 38081571)
- Cholecalciferol affects the reaction [[CYP2R1 protein affects the susceptibility to RSL3 compound] which affects the expression of GPX4B mRNA] (PMID 38081571)
- CYP2R1 protein affects the susceptibility to RSL3 compound (PMID 38081571)
- [CYP2R1 protein affects the susceptibility to RSL3 compound] which affects the expression of GPX4A mRNA (PMID 38081571)
- [CYP2R1 protein affects the susceptibility to RSL3 compound] which affects the expression of GPX4B mRNA (PMID 38081571)
- Calcitriol inhibits the reaction [RSL3 compound results in decreased expression of GPX4A mRNA] (PMID 38081571)
- ferrostatin-1 inhibits the reaction [RSL3 compound results in decreased expression of GPX4A mRNA] (PMID 38081571)
- Calcitriol inhibits the reaction [RSL3 compound results in decreased expression of GPX4B mRNA] (PMID 38081571)
- ferrostatin-1 inhibits the reaction [RSL3 compound results in decreased expression of GPX4B mRNA] (PMID 38081571)
- Calcitriol inhibits the reaction [RSL3 compound results in increased expression of HAMP mRNA] (PMID 38081571)
- [Cholecalciferol co-treated with RSL3 compound] results in decreased expression of HAMP mRNA (PMID 38081571)
- Cholecalciferol promotes the reaction [RSL3 compound results in decreased expression of HAMP protein] (PMID 38081571)
- Calcitriol inhibits the reaction [RSL3 compound results in increased expression of IL1B mRNA] (PMID 38081571)
- Calcitriol inhibits the reaction [RSL3 compound results in increased expression of IL6 mRNA] (PMID 38081571)
- ferrostatin-1 inhibits the reaction [RSL3 compound results in increased expression of IL6 mRNA] (PMID 38081571)
- Calcitriol inhibits the reaction [RSL3 compound results in decreased expression of KEAP1A mRNA] (PMID 38081571)
- ferrostatin-1 inhibits the reaction [RSL3 compound results in decreased expression of KEAP1A mRNA] (PMID 38081571)
- [Calcitriol co-treated with RSL3 compound] results in increased expression of NFE2L2A mRNA (PMID 38081571)
- Calcitriol promotes the reaction [RSL3 compound results in increased expression of NFE2L2A mRNA] (PMID 38081571)
- ferrostatin-1 promotes the reaction [RSL3 compound results in increased expression of NFE2L2A mRNA] (PMID 38081571)
- Calcitriol inhibits the reaction [RSL3 compound results in increased expression of RELA mRNA] (PMID 38081571)
- ferrostatin-1 inhibits the reaction [RSL3 compound results in increased expression of RELA mRNA] (PMID 38081571)
- Cholecalciferol promotes the reaction [RSL3 compound results in increased expression of SLC40A1 protein] (PMID 38081571)

Effects on cell and tissue processes:
- Calcitriol inhibits the reaction [RSL3 compound results in decreased glutathione peroxidase activity], in Embryo, Nonmammalian (PMID 38081571)
- Cholecalciferol inhibits the reaction [RSL3 compound results in decreased glutathione peroxidase activity], in Liver (PMID 38081571)
- ferrostatin-1 inhibits the reaction [RSL3 compound results in decreased glutathione peroxidase activity], in Embryo, Nonmammalian (PMID 38081571)
- ferrostatin-1 inhibits the reaction [RSL3 compound results in decreased glutathione peroxidase activity], in Liver (PMID 38081571)
- RSL3 compound results in decreased glutathione peroxidase activity, in Embryo, Nonmammalian (PMID 38081571)
- RSL3 compound results in decreased glutathione peroxidase activity, in Liver (PMID 38081571)
- Cholecalciferol inhibits the reaction [[RSL3 compound results in increased iron ion homeostasis] which results in increased abundance of Iron], in Liver (PMID 38081571)
- ferrostatin-1 inhibits the reaction [[RSL3 compound results in increased iron ion homeostasis] which results in increased abundance of Iron], in Liver (PMID 38081571)
- RSL3 compound results in increased iron ion homeostasis, in Liver (PMID 38081571)
- [RSL3 compound results in increased iron ion homeostasis] which results in increased abundance of Iron, in Liver (PMID 38081571)
- Calcitriol inhibits the reaction [RSL3 compound results in decreased larval development], in Embryo, Nonmammalian (PMID 38081571)
- ferrostatin-1 inhibits the reaction [RSL3 compound results in decreased larval development], in Embryo, Nonmammalian (PMID 38081571)
- RSL3 compound results in decreased larval development, in Embryo, Nonmammalian (PMID 38081571)
- Cholecalciferol inhibits the reaction [[RSL3 compound results in increased lipid oxidation] which results in increased abundance of Lipid Peroxides], in Liver (PMID 38081571)
- Cholecalciferol inhibits the reaction [[RSL3 compound results in increased lipid oxidation] which results in increased abundance of Malondialdehyde], in Liver (PMID 38081571)
- ferrostatin-1 inhibits the reaction [[RSL3 compound results in increased lipid oxidation] which results in increased abundance of Lipid Peroxides], in Liver (PMID 38081571)
- ferrostatin-1 inhibits the reaction [[RSL3 compound results in increased lipid oxidation] which results in increased abundance of Malondialdehyde], in Embryo, Nonmammalian (PMID 38081571)
- ferrostatin-1 inhibits the reaction [[RSL3 compound results in increased lipid oxidation] which results in increased abundance of Malondialdehyde], in Liver (PMID 38081571)
- RSL3 compound results in increased lipid oxidation, in Embryo, Nonmammalian (PMID 38081571)
- RSL3 compound results in increased lipid oxidation, in Liver (PMID 38081571)
- [RSL3 compound results in increased lipid oxidation] which results in increased abundance of Lipid Peroxides, in Liver (PMID 38081571)
- [RSL3 compound results in increased lipid oxidation] which results in increased abundance of Malondialdehyde, in Embryo, Nonmammalian (PMID 38081571)
- [RSL3 compound results in increased lipid oxidation] which results in increased abundance of Malondialdehyde, in Liver (PMID 38081571)
- Calcitriol inhibits the reaction [RSL3 compound results in decreased mitochondrion organization], in Embryo, Nonmammalian, Liver, Mitochondria (PMID 38081571)
- Cholecalciferol inhibits the reaction [CYP2R1 protein affects the reaction [RSL3 compound results in decreased mitochondrion organization]], in Liver, Mitochondria (PMID 38081571)
- Cholecalciferol inhibits the reaction [RSL3 compound results in decreased mitochondrion organization], in Liver, Mitochondria (PMID 38081571)
- CYP2R1 protein affects the reaction [RSL3 compound results in decreased mitochondrion organization], in Liver, Mitochondria (PMID 38081571)
- ferrostatin-1 inhibits the reaction [RSL3 compound results in decreased mitochondrion organization], in Embryo, Nonmammalian, Liver, Mitochondria (PMID 38081571)
- ferrostatin-1 inhibits the reaction [RSL3 compound results in decreased mitochondrion organization], in Liver, Mitochondria (PMID 38081571)
- RSL3 compound results in decreased mitochondrion organization, in Liver, Mitochondria (PMID 38081571)
- RSL3 compound results in decreased mitochondrion organization, in Embryo, Nonmammalian, Liver, Mitochondria (PMID 38081571)
- Calcitriol inhibits the reaction [[RSL3 compound results in increased reactive oxygen species metabolic process] which results in increased abundance of Reactive Oxygen Species], in Embryo, Nonmammalian (PMID 38081571)
- ferrostatin-1 inhibits the reaction [[RSL3 compound results in increased reactive oxygen species metabolic process] which results in increased abundance of Reactive Oxygen Species], in Embryo, Nonmammalian (PMID 38081571)
- RSL3 compound results in increased reactive oxygen species metabolic process, in Embryo, Nonmammalian (PMID 38081571)
- [RSL3 compound results in increased reactive oxygen species metabolic process] which results in increased abundance of Reactive Oxygen Species, in Embryo, Nonmammalian (PMID 38081571)
- ferrostatin-1 inhibits the reaction [RSL3 compound affects regulation of mitochondrial membrane potential], in Embryo, Nonmammalian, Liver, Mitochondria (PMID 38081571)
- RSL3 compound affects regulation of mitochondrial membrane potential, in Embryo, Nonmammalian, Liver, Mitochondria (PMID 38081571)
